Organism: Zea mays
Source: GreenCells
Tissue: root

Published markers (4):
- Zm00001d017207: ZmBBM; https://pubmed.ncbi.nlm.nih.gov/33964211/
- Zm00001d042821: WOX5b; https://pubmed.ncbi.nlm.nih.gov/33964211/
- Zm00001d038806: Hsp101; https://www.ncbi.nlm.nih.gov/pmc/articles/PMC129251/
- Zm00001d040579: Zm00001d040579; https://pubmed.ncbi.nlm.nih.gov/33964211/

Cell type: Quiescent center, root
